L-phenylalanine degradation in Cupriavidus necator (strain ATCC 17699 / DSM 428 / KCTC 22496 / NCIMB 10442 / H16 / Stanier 337) (Ralstonia eutropha)

Class: Amino-acid degradation

Sub-pathway: acetoacetate and fumarate from L-phenylalanine
Step 4 of 6: Homogentisate 1,2-dioxygenase, gene hmgA (H16_B1671), UniProt Q0K0L8, EC 1.13.11.5
  homogentisate + O2 = 4-maleylacetoacetate + H(+) [RHEA:15449]
  Cofactors: Fe cation
  Function: Involved in the catabolism of homogentisate (2,5-dihydroxyphenylacetate or 2,5-OH-PhAc), a central intermediate in the degradation of phenylalanine and tyrosine. Catalyzes the oxidative ring cleavage of the aromatic ring of homogentisate to yield maleylacetoacetate.
  Evidence for the pathway: by sequence model
